MNXR171738: reaction in the MetaNetX namespace

Reaction: GDP (MNXM1103285) + H(+) (MNXM1) + alpha-Neu5Ac-(2->3)-beta-D-Gal-(1->4)-[alpha-L-Fuc-(1->3)]-beta-D-GlcNAc-(1->3)-beta-D-Gal-(1->4)-D-Glc (MNXM747911) = GDP-beta-L-fucose (MNXM1364176) + alpha-Neu5Ac-(2->3)-beta-D-Gal-(1->4)-beta-D-GlcNAc-(1->3)-beta-D-Gal-(1->4)-D-Glc (MNXM747910)
Mass and charge balanced.
Compounds:
- GDP (MNXM1103285; chebi:58189), C10H12N5O11P2, charge -3, SMILES NC1=NC2=C(N=CN2[C@@H]2O[C@H](COP(=O)([O-])OP(=O)([O-])[O-])[C@@H](O)[C@H]2O)C(=O)N1
- H(+) (MNXM1; mnx:PROTON), H, charge 1, SMILES [H+]
- alpha-Neu5Ac-(2->3)-beta-D-Gal-(1->4)-[alpha-L-Fuc-(1->3)]-beta-D-GlcNAc-(1->3)-beta-D-Gal-(1->4)-D-Glc (MNXM747911; chebi:145347), C43H71N2O33, charge -1, SMILES CC(=O)N[C@H]1[C@H](O[C@H]2[C@@H](O)[C@@H](CO)O[C@@H](O[C@H]3[C@H](O)[C@@H](O)C(O)O[C@@H]3CO)[C@@H]2O)O[C@H](CO)[C@@H](O[C@@H]2O[C@H](CO)[C@H](O)[C@H](O[C@]3(C(=O)[O-])C[C@H](O)[C@@H](NC(C)=O)[C@H]([C@H](O)[C@H](O)CO)O3)[C@H]2O)[C@@H]1O[C@@H]1O[C@@H](C)[C@@H](O)[C@@H](O)[C@@H]1O
- GDP-beta-L-fucose (MNXM1364176; chebi:57273), C16H23N5O15P2, charge -2, SMILES C[C@@H]1O[C@H](OP(=O)([O-])OP(=O)([O-])OC[C@H]2O[C@@H](N3C=NC4=C3N=C(N)NC4=O)[C@H](O)[C@@H]2O)[C@@H](O)[C@H](O)[C@@H]1O
- alpha-Neu5Ac-(2->3)-beta-D-Gal-(1->4)-beta-D-GlcNAc-(1->3)-beta-D-Gal-(1->4)-D-Glc (MNXM747910; chebi:145346), C37H61N2O29, charge -1, SMILES CC(=O)N[C@H]1[C@H](O[C@H]2[C@@H](O)[C@@H](CO)O[C@@H](O[C@H]3[C@H](O)[C@@H](O)C(O)O[C@@H]3CO)[C@@H]2O)O[C@H](CO)[C@@H](O[C@@H]2O[C@H](CO)[C@H](O)[C@H](O[C@]3(C(=O)[O-])C[C@H](O)[C@@H](NC(C)=O)[C@H]([C@H](O)[C@H](O)CO)O3)[C@H]2O)[C@@H]1O

The same reaction in each source database:
- Rhea 62008: alpha-Neu5Ac-(2->3)-beta-D-Gal-(1->4)-beta-D-GlcNAc-(1->3)-beta-D-Gal-(1->4)-D-Glc + GDP-beta-L-fucose = alpha-Neu5Ac-(2->3)-beta-D-Gal-(1->4)-[alpha-L-Fuc-(1->3)]-beta-D-GlcNAc-(1->3)-beta-D-Gal-(1->4)-D-Glc + GDP + H(+)
